Organism: Mus musculus

Receptors in cell-cell communication lists:
- Tnfrsf9 (Tumor necrosis factor receptor superfamily member 9): listed by Baccin 2020, Cain 2020, CellChatDB v2, CellTalkDB, ConnectomeDB2025, NicheNet v1, OmniPath ligrecextra, Skelly 2018, Yuzwa 2016; CD137 signalling; secreted signaling; KEGG: mmu04060; stimulation; Cytokine; membrane ligand; curators' verdict: correct; PMID 30545939, 13130507, 8088337, 9045669, 16596186, 33961781, 30355497, 29720398, 11239407, 29720399
- Traf2 (TNF receptor-associated factor 2): listed by Baccin 2020, Cain 2020, CellTalkDB, NicheNet v1, OmniPath ligrecextra, Skelly 2018; predicted; Cytokine; membrane ligand; curators' verdict: irrelevant; PMID 23690480, 30524423, 16713569, 9607925
- Icam2 (Intercellular adhesion molecule 2): listed by NicheNet v1; predicted
- Tlr4 (Toll-like receptor 4): listed by NicheNet v1; predicted
- Tmem126a (Transmembrane protein 126A): listed by CellTalkDB; PMID 22885069
- Traf1 (TNF receptor-associated factor 1): listed by CellTalkDB; PMID 30524423

Ligand: Tnfsf9
Protein name: Tumor necrosis factor ligand superfamily member 9